sodium bisulfide
Ovis aries, Comparative Toxicogenomics Database, MeSH C025451

Effects on cell and tissue processes:
- Methylene Blue inhibits the reaction [[sodium bisulfide results in increased abundance of Hydrogen Sulfide] which results in decreased heart contraction], in Heart (PMID 30590764)
- [sodium bisulfide results in increased abundance of Hydrogen Sulfide] which results in decreased heart contraction, in Heart (PMID 30590764)
